Possible Homo sapiens genes, matched automatically to the figure's text: LINC02702, NPS, CD274, PDCD1, RPL17, CTLA4, LAG3, HAVCR2

Caption: A scheme to illustrate the rationale strategies combining PD-1/PD-L1 blockers with other therapies using nanoplatforms. PDT, photodynamic therapy; PTT, photothermal therapy; NPs, nanoparticles.
Paper: Recent Advances in Nanoparticles-Based Platforms Targeting the PD-1/PD-L1 Pathway for Cancer Treatment. Xin Yu, et al. Pharmaceutics. 2022 Aug;14(8):1581. PMC9414242, F2
Pathway figure: Recent Advances in Nanoparticles-Based Platforms Targeting the PD-1/PD-L1 Pathway for Cancer Treatment
